demethylmenaquinol-9 biosynthesis

Source: MetaCyc pathway diagram

Identifier: PWY-5851

Processes:
1. 2-carboxy-1,4-naphthoquinol + H+ + all-trans-nonaprenyl diphosphate => demethylmenaquinol-9 + CO2 + diphosphate
   catalysed by: 1,4-dihydroxy-2-naphthoate:polyprenyltransferase [plasma membrane]
